Pathway figure: Niraparib exhibits a synergistic anti-tumor effect with PD-L1 blockade by inducing an immune response in ovarian cancer
Paper: Niraparib exhibits a synergistic anti-tumor effect with PD-L1 blockade by inducing an immune response in ovarian cancer. Jinyu Meng, et al. J Transl Med. 2021;19:415. PMC8499579, F7
Text mining of the figure suggests these Homo sapiens genes: CXCL10, CCL5, TBK1, IRF3, CGAS
Text mining of the figure suggests these Mus musculus genes: Cxcl10, Ccl5, Tbk1, Irf3, Cgas

Caption: Model for STING pathway activation in response to PARP inhibitors in ovarian cancer
